5-hydroxy-6,8,11,14,17-eicosapentaenoic acid
Paracentrotus lividus, Comparative Toxicogenomics Database, MeSH C058722

5-hydroxy-6,8,11,14,17-eicosapentaenoic acid affects the expression of mRNA:
- ABCB1, CAT, CTNND2, CYTB, FKBP4, HIF1A, HSP70, MT4, PDCD6IP, PRDM1, SM30A, SM50, TP53, WNT6, WNT8, YWHAE (PMID 26984781)

Effects on cell and tissue processes:
- 5-hydroxy-6,8,11,14,17-eicosapentaenoic acid results in decreased embryo development, in Embryo, Nonmammalian (PMID 26984781)
